PpGpp biosynthesis in Yersinia pseudotuberculosis serotype IB (strain PB1/+)

Class: Purine metabolism

Sub-pathway: ppGpp from GTP
Step 2 of 2: Guanosine-5'-triphosphate,3'-diphosphate pyrophosphatase, gene gppA (YPTS_0176), UniProt B2K045, EC 3.6.1.40
  guanosine 3'-diphosphate 5'-triphosphate + H2O = guanosine 3',5'-bis(diphosphate) + phosphate + H(+) [RHEA:13073]
  Evidence for the pathway: by sequence model
